Organism: Vibrio parahaemolyticus serotype O3:K6 (strain RIMD 2210633)

Sub-pathway: (R)-pantoate from 3-methyl-2-oxobutanoate
Step 1 of 2: 3-methyl-2-oxobutanoate hydroxymethyltransferase, gene panB (VP2506), UniProt Q87LV2, EC 2.1.2.11
  (6R)-5,10-methylene-5,6,7,8-tetrahydrofolate + 3-methyl-2-oxobutanoate + H2O = 2-dehydropantoate + (6S)-5,6,7,8-tetrahydrofolate [RHEA:11824]
  Cofactors: Mg(2+)
  Location: Cytoplasm
  Evidence for the pathway: by sequence model

Sub-pathway: (R)-pantothenate from (R)-pantoate and beta-alanine
Step 1 of 1: Pantothenate synthetase, gene panC (VP2507), UniProt Q87LV1, EC 6.3.2.1
  (R)-pantoate + beta-alanine + ATP = (R)-pantothenate + AMP + diphosphate + H(+) [RHEA:10912]
  Location: Cytoplasm
  Function: Catalyzes the condensation of pantoate with beta-alanine in an ATP-dependent reaction via a pantoyl-adenylate intermediate.
  Evidence for the pathway: by sequence model

Pathway: (R)-pantothenate biosynthesis (cofactor biosynthesis) in Vibrio parahaemolyticus serotype O3:K6 (strain RIMD 2210633).
